Reaction: (2Z,4Z)-2-Hydroxyhexa-2,4-dienoic acid + H2O = 4-Hydroxy-2-oxohexanoic acid
Not balanced or not checked.
Compounds:
- (2Z,4Z)-2-Hydroxyhexa-2,4-dienoic acid (MNXM1093166; biggM:hhd)
- H2O (WATER; mnx:WATER), H2O, charge 0, SMILES [H]O[H]
- 4-Hydroxy-2-oxohexanoic acid (MNXM728766; biggM:4hoxoh)

The same reaction in each source database:
- BiGG: H+ + 4-Hydroxy-2-oxohexanoic acid = H2O H2O + (2Z,4Z)-2-Hydroxyhexa-2,4-dienoic acid

Names: R09960

Source identifiers: BiGG HSAE
MetaNetX MNXR158930
